Organism: Homo sapiens

Regulation collected from pathway and interaction resources:
AR (Androgen receptor) regulates transcription of [this gene product] [HTRIdb; PMID 20610535]

Intercellular roles and location: intracellular

Target: CCDC9
Identifier: Q9Y3X0
Protein name: Coiled-coil domain-containing protein 9